Boric Acids
Homo sapiens, Comparative Toxicogenomics Database, MeSH D001888

Boric Acids results in decreased expression of mRNA:
- MUC1, MUC16 (PMID 21060261)
